Organism: Homo sapiens

Regulation collected from pathway and interaction resources:
1. Binding partners, no direction known: GMCL1 [HuRI, IntAct; PMID 25910212, 32296183]

Target: PAX4
Identifier: Q3KNR5